A drug

Properties:
Formula: C23H30Cl2NO6P. 2Na. H2O
Exact mass: 581.1089
Mol weight: 582.362

Efficacy:
Antineoplastic, Alkylating agent

Diseases:
Carcinoma of the prostate

Targets:
TUBB
SRD5A2

Interactions:
Drug interaction

Class:
Antineoplastic
DG01677  Alkylating agent
DG01678  Nitrogen mustard analog

Name of this drug: Estramustine phosphate sodium hydrate (JAN)
KEGG drug D06397
Also called: Estramustine phosphate sodium monohydrate; Estracyt (TN); Emcyt (TN)

Classification:
Anatomical Therapeutic Chemical (ATC) classification > L ANTINEOPLASTIC AND IMMUNOMODULATING AGENTS > L01 ANTINEOPLASTIC AGENTS > L01X OTHER ANTINEOPLASTIC AGENTS > L01XX Other antineoplastic agents > L01XX11 Estramustine
USP drug classification > Antineoplastics > Antiestrogens/Modifiers > Estramustine
Therapeutic category of drugs in Japan > 4  Agents affecting cellular function > 42  Antineoplastics > 421  Alkylating agents > 4219  Others
Drug groups > Antineoplastic > DG01677  Alkylating agent > DG01678  Nitrogen mustard analog > DG00724  Estramustine
Target-based classification of drugs > Enzymes > Oxidoreductases (EC1) > Dehydrogenases > SRD5A2
Target-based classification of drugs > Not elsewhere classified > Cellular process > Cytoskeleton > TUBB

Comment:
Active form of prodrug: Estramustine
Therapeutic category: 4219
ATC code: L01XX11
Chemical structure group: DG00724
Product (DG00724): D06397<JP/US>

Cross-references:
PubChem: 47208054
LigandBox: D06397
